Ndufaf5 (MGI:MGI:1916737)
GO-CAM causal activity model. Organism: Mus musculus.

Annotated activities:
- Ndufaf5 has no recorded molecular function [no data found: GO_REF:0000015]
Other statements:
- Ndufaf5 (located in mitochondrion) [high throughput direct assay: PMID 18614015]